Candidate Mus musculus genes, from OCR of the figure and alias matching: Msu, Syk, di, Tlr9

Caption: Hypotheses of NALP3 activation via inflammatory pathway. (A1): Alum activates XOR and induces the secretion of uric acid (UA). (A2): Alum-adsorbed antigen (Ag) is internalized by DC via actin-polymerization pathway. (A3): Alum interacts with lipid raft of DC membrane and activates ITAM-Syk pathway to internalize Ag. (A4): Alum-induced production of monosodium urate (MSU) crystals may be internalized by DC in CD16/32-dependent pathway. (B): Alum in phagosome enhances maturation into phagolysosome and release of Al3+ and OH−. (C): Al3+ inhibits the cathepsin L activity and consequently the generated stress induces the rupture of phagolysosomes. (C1): The leaked Ag may bind with MHCI molecule in cytoplasm. (C2): Nanometer-sized Al3+ ion precipitates in the cytosol. (C3): The released K+ will be exported outside and extracellular adenosine tri-phosphate (ATP) will enter inside via P2X7 molecule. (C4): Cathepsin molecule will be released in the cytosol. (C5): MSU is released in cytosol. (D): Reactive oxygen species (ROS) is generated. The ROS will activate various molecules such as (D1) unknown or (D2) Heat shock protein (HSP)70 that can trigger nuclear factor kappa-light-chain-enhancer of activated B cells (NF-κB) signaling and induces the secretion of IL-1β (D3). (E): Mitochondrion becomes activated and generates ROS (E1) and mitochondrial deoxyribonucleic acid (DNA) (E2). (F): C3, C4, C5, D1, D2, E1, or E2 may activate nucleotide-binding oligomerization domain family-like receptor pyrin domain containing 3 (NALP3) and consequently AC-1 (G). (H): Necrosis-induced release of double stranded (ds)DNA enters cytoplasm and initiates toll-like receptor (TLR)9–interferon regulatory factor (IRF)-3 signaling (I). (J): MSU molecules directly activate myeloid differentiation (MYD)88 signaling. (K): Pro-IL-1β and IL-18 may be transcripted from nucleus. (L): Active caspase (AC)-1 induces the secretion of their matured forms. (M): immunoreceptor tyrosine-based activation motif (ITAM)-Syk-PI3Kδ pathway activates secretion of prostaglandin E2 (PGE2). (N): Alum activates complement.
Paper: The mechanisms of action of vaccines containing aluminum adjuvants: an in vitro vs in vivo paradigm. Tirth Raj Ghimire. Springerplus. 2015;4:181. PMC4406982, F3
Pathway figure: Hypotheses of NALP3 activation via inflammatory pathway
